Ebf1: innate immunity interactions
Curated in InnateDB. Organism: Mus musculus.

Ebf1 directly interacts with CD79A promoter (direct interaction; CD79A DNA). electrophoretic mobility supershift assay, PMID 11994467
Ebf1 physically associates with Cxcl12 promoter (physical association; Cxcl12 DNA). chromatin immunoprecipitation assay, fibroblast, bone marrow stromal cell line, PMID 17374609
Ebf1 physically associates with Cxcl9 promoter (physical association; Cxcl9 DNA). chromatin immunoprecipitation assay, fibroblast, bone marrow stromal cell line, PMID 17374609
Ebf1 physically associates with Postn promoter (physical association; Postn DNA). chromatin immunoprecipitation assay, fibroblast, bone marrow stromal cell line, PMID 17374609